regulation of alternative mRNA splicing enabled by srrm3 (D. rerio)
Organism: Danio rerio
Type: Gene Ontology causal activity model

Activities:
1. activity of srrm3 [mutant phenotype: PMID 35858306]
   is causally upstream of or within regulation of alternative mRNA splicing, via spliceosome [mutant phenotype: PMID 35858306]

Gene products: srrm3